Organism: Caenorhabditis elegans

Components:
- daf-16 (Forkhead box protein O, UniProt O16850)
- par-5 (14-3-3-like protein 1, UniProt P41932)

Evidence: biological system reconstruction evidence based on inference from background scientific knowledge used in manual assertion (ECO:0005547)
References: PMID 16777605

Complex: daf-16-par-5 complex
Complex Portal accession: CPX-3884

The complex may function in the insulin-like daf-2 (Q968Y9) signaling pathway to negatively regulate the transcriptional activity of the forkhead transcription factor FOXO/daf-16 (O16850). Binding of par-5 (P41932) to daf-16 may sequester daf-16 to the cytoplasm.

Gene Ontology: protein sequestering activity (GO:0140311); negative regulation of gene expression (GO:0010629); cytoplasm (GO:0005737)